A mathematical model (Rattus)

Compartments: Neuron (size 0.001); Interstitial fluid (size 12)

Species
- NGFR [Neuron]: initial 0.0618937
- L_NGFR [Neuron]: initial 0
- pTrkA [Neuron]: initial 0
- pTrkA_endo [Neuron]: initial 0
- Shc_pTrkA [Neuron]: initial 0
- Shc_pTrkA_endo [Neuron]: initial 0
- pShc_pTrkA [Neuron]: initial 0
- pShc_pTrkA_endo [Neuron]: initial 0
- Grb2_SOS_pShc_pTrkA [Neuron]: initial 0
- Grb2_SOS_pShc_pTrkA_endo [Neuron]: initial 0
- FRS2_pTrkA [Neuron]: initial 0
- FRS2_pTrkA_endo [Neuron]: initial 0
- pFRS2_pTrkA [Neuron]: initial 0
- pFRS2_pTrkA_endo [Neuron]: initial 0
- Crk_C3G_pFRS2_pTrkA [Neuron]: initial 0
- Crk_C3G_pFRS2_pTrkA_endo [Neuron]: initial 0
- Shc [Neuron]: initial 1
- Grb2_SOS_pShc [Neuron]: initial 0
- FRS2 [Neuron]: initial 1
- Crk_C3G [Neuron]: initial 0.498016
- Dok [Neuron]: initial 0.299303
- pDok [Neuron]: initial 0.000612296
- Grb2 [Neuron]: initial 0.937399
- SOS [Neuron]: initial 0.0373994
- Grb2_SOS [Neuron]: initial 0.0626006
- Ras_GTP [Neuron]: initial 0
- Ras_GDP [Neuron]: initial 0.1
- B_Raf_Ras_GTP [Neuron]: initial 0
- B_Raf [Neuron]: initial 0.2
- c_Raf [Neuron]: initial 0.5
- Rap1_GTP [Neuron]: initial 0
- ppMEKcyt_ERKcyt [Neuron]: initial 0
- ppMEKcyt [Neuron]: initial 0
- ppERKcyt [Neuron]: initial 0
- dppERKcyt [Neuron]: initial 0
- MEKcyt [Neuron]: initial 0.14699
- ERKcyt [Neuron]: initial 0.028037
- MEKcyt_ERKcyt [Neuron]: initial 0.112108
- pMEKcyt [Neuron]: initial 0
- pMEKcyt_ERKcyt [Neuron]: initial 0
- ppMEKnuc_ERKnuc [Neuron]: initial 0
- ppMEKnuc [Neuron]: initial 0
- ppERKnuc [Neuron]: initial 0
- dppERKnuc [Neuron]: initial 0
- MEKnuc [Neuron]: initial 1.94123
- ERKnuc [Neuron]: initial 0.015998
- MEKnuc_ERKnuc [Neuron]: initial 0.843279
- pMEKnuc [Neuron]: initial 0
- pMEKnuc_ERKnuc [Neuron]: initial 0
- c_Raf_Ras_GTP [Neuron]: initial 0
- B_Raf_Rap1_GTP [Neuron]: initial 0
- Rap1_GDP [Neuron]: initial 0.2
- Crk [Neuron]: initial 0.501984
- C3G [Neuron]: initial 0.00198419
- pDok_RasGAP [Neuron]: initial 8.45291e-05
- RasGAP [Neuron]: initial 0.0999155
- Grb2_pSOS [Neuron]: initial 0
- pShc [Neuron]: initial 0
- pSOS [Neuron]: initial 0
- pFRS2 [Neuron]: initial 0
- trkaI_int [Neuron]: symbol mwd4cc05d6_6e19_4e2e_b540_45954f2df4f0; initial 0
- pro_TrkA [Neuron]: symbol mwf82ad06a_b8aa_40fa_a532_a1da44e3425f; initial 0.020631; fixed
- L_NGFR_I [Neuron]: symbol mwe009ad7f_90fd_4186_8855_77780724ddb8; initial 0
- NGFR_I [Neuron]: symbol mw5afa8250_0cf0_40a2_a97a_f7cf20a9cfbd; initial 0
- NGFR_I_deg [Neuron]: symbol mwb4295eb0_bd92_4221_b49d_bbbd48ca25bc; initial 0
- L_NGFR_I_deg [Neuron]: symbol mwa4903466_fc58_4bfe_b3ec_76a90f9d20e2; initial 0
- NGFR_interstitial_fluid [Interstitial fluid]: symbol mwe979ec8f_a55c_470c_a554_9fa8013eab74; initial 5e-06
- source [Interstitial fluid]: symbol mw4478fbeb_51b1_4764_92ad_a86d314ae0eb; initial 1; fixed
- NGF [Interstitial fluid]: symbol mw29fa4e00_a430_4f11_b62e_1bcbc0a767a0; initial 3e-05
- NGFdeg [Interstitial fluid]: symbol mwa81400ac_76f5_4446_8a4d_6446ab4b11c9; initial 0
- NGFR_L_interstitial_fluid [Interstitial fluid]: symbol mw6782adfa_29ee_41a8_acbb_4c86c6c81596; initial 0
- tanezumab [Interstitial fluid]: symbol mwe599c4c1_2d8e_446c_bf3f_4c97baced8a9; initial 0; CHEBI:52217
- NGF_tanezumab [Interstitial fluid]: symbol mw46e8693e_348e_4f1d_8c49_c13485fae7ba; initial 0
- tz_deg [Interstitial fluid]: symbol mwe0b9d340_24f5_4c7e_a80f_4faadae6c0fc; initial 0
- trkaI [Interstitial fluid]: symbol mw89ebbe2d_1ec2_457a_9367_6c5e86a1a924; initial 0
- trkaI_deg [Interstitial fluid]: symbol mw555a08dc_922d_4b35_8f69_5c6e8a4ad614; initial 0

Reactions
1. R1: pro_TrkA [Neuron] <=> NGFR [Neuron] + pro_TrkA [Neuron]
   modifiers: pro_TrkA [Neuron], NGFR [Neuron]
   rate = kf_1 * mwf82ad06a_b8aa_40fa_a532_a1da44e3425f - kb_1 * NGFR
2. R3: L_NGFR [Neuron] => pTrkA [Neuron]
   modifier: L_NGFR [Neuron]
   rate = kf_3 * L_NGFR
3. R4: pTrkA [Neuron] => pTrkA_endo [Neuron]
   modifier: pTrkA [Neuron]
   rate = kf_4 * pTrkA
4. R5: Shc_pTrkA [Neuron] => Shc_pTrkA_endo [Neuron]
   modifier: Shc_pTrkA [Neuron]
   rate = kf_5 * Shc_pTrkA
5. R6: pShc_pTrkA [Neuron] => pShc_pTrkA_endo [Neuron]
   modifier: pShc_pTrkA [Neuron]
   rate = kf_6 * pShc_pTrkA
6. R7: Grb2_SOS_pShc_pTrkA [Neuron] => Grb2_SOS_pShc_pTrkA_endo [Neuron]
   modifier: Grb2_SOS_pShc_pTrkA [Neuron]
   rate = kf_7 * Grb2_SOS_pShc_pTrkA
7. R8: FRS2_pTrkA [Neuron] => FRS2_pTrkA_endo [Neuron]
   modifier: FRS2_pTrkA [Neuron]
   rate = kf_8 * FRS2_pTrkA
8. R9: pFRS2_pTrkA [Neuron] => pFRS2_pTrkA_endo [Neuron]
   modifier: pFRS2_pTrkA [Neuron]
   rate = kf_9 * pFRS2_pTrkA
9. R10: Crk_C3G_pFRS2_pTrkA [Neuron] => Crk_C3G_pFRS2_pTrkA_endo [Neuron]
   modifier: Crk_C3G_pFRS2_pTrkA [Neuron]
   rate = kf_10 * Crk_C3G_pFRS2_pTrkA
10. R11: pTrkA_endo [Neuron] => (nothing)
   modifier: pTrkA_endo [Neuron]
   rate = kf_11 * pTrkA_endo
11. R12: Shc_pTrkA_endo [Neuron] => Shc [Neuron]
   modifier: Shc_pTrkA_endo [Neuron]
   rate = kf_12 * Shc_pTrkA_endo
12. R13: pShc_pTrkA_endo [Neuron] => pShc [Neuron]
   modifier: pShc_pTrkA_endo [Neuron]
   rate = kf_13 * pShc_pTrkA_endo
13. R14: Grb2_SOS_pShc_pTrkA_endo [Neuron] => Grb2_SOS_pShc [Neuron]
   modifier: Grb2_SOS_pShc_pTrkA_endo [Neuron]
   rate = kf_14 * Grb2_SOS_pShc_pTrkA_endo
14. R15: FRS2_pTrkA_endo [Neuron] => FRS2 [Neuron]
   modifier: FRS2_pTrkA_endo [Neuron]
   rate = kf_15 * FRS2_pTrkA_endo
15. R16: pFRS2_pTrkA_endo [Neuron] => pFRS2 [Neuron]
   modifier: pFRS2_pTrkA_endo [Neuron]
   rate = kf_16 * pFRS2_pTrkA_endo
16. R17: Crk_C3G_pFRS2_pTrkA_endo [Neuron] => Crk_C3G [Neuron] + pFRS2 [Neuron]
   modifier: Crk_C3G_pFRS2_pTrkA_endo [Neuron]
   rate = kf_17 * Crk_C3G_pFRS2_pTrkA_endo
17. R18: pTrkA [Neuron] + Shc [Neuron] => Shc_pTrkA [Neuron]
   modifiers: Shc [Neuron], pTrkA [Neuron], Shc_pTrkA [Neuron]
   rate = mwdfa3719d_20cc_4f14_b45e_3f097c3aff65 * Shc * pTrkA - kb_18 * Shc_pTrkA
18. R19: pTrkA [Neuron] + pShc [Neuron] => pShc_pTrkA [Neuron]
   modifiers: pShc [Neuron], pTrkA [Neuron], pShc_pTrkA [Neuron]
   rate = kf_19 * pShc * pTrkA - kb_19 * pShc_pTrkA
19. R20: pTrkA [Neuron] + Grb2_SOS_pShc [Neuron] => Grb2_SOS_pShc_pTrkA [Neuron]
   modifiers: Grb2_SOS_pShc [Neuron], pTrkA [Neuron], Grb2_SOS_pShc_pTrkA [Neuron]
   rate = kf_20 * Grb2_SOS_pShc * pTrkA - kb_20 * Grb2_SOS_pShc_pTrkA
20. R21: pTrkA_endo [Neuron] + Shc [Neuron] => Shc_pTrkA_endo [Neuron]
   modifiers: Shc [Neuron], pTrkA_endo [Neuron], Shc_pTrkA_endo [Neuron]
   rate = kf_21 * Shc * pTrkA_endo - kb_21 * Shc_pTrkA_endo
21. R22: pTrkA_endo [Neuron] + pShc [Neuron] => pShc_pTrkA_endo [Neuron]
   modifiers: pShc [Neuron], pTrkA_endo [Neuron], pShc_pTrkA_endo [Neuron]
   rate = kf_22 * pShc * pTrkA_endo - kb_22 * pShc_pTrkA_endo
22. R23: pTrkA_endo [Neuron] + Grb2_SOS_pShc [Neuron] => Grb2_SOS_pShc_pTrkA_endo [Neuron]
   modifiers: Grb2_SOS_pShc [Neuron], pTrkA_endo [Neuron], Grb2_SOS_pShc_pTrkA_endo [Neuron]
   rate = kf_23 * Grb2_SOS_pShc * pTrkA_endo - kb_23 * Grb2_SOS_pShc_pTrkA_endo
23. R24: pTrkA [Neuron] + FRS2 [Neuron] => FRS2_pTrkA [Neuron]
   modifiers: FRS2 [Neuron], pTrkA [Neuron], FRS2_pTrkA [Neuron]
   rate = kf_24 * FRS2 * pTrkA - kb_24 * FRS2_pTrkA
24. R25: pTrkA [Neuron] + pFRS2 [Neuron] => pFRS2_pTrkA [Neuron]
   modifiers: pFRS2 [Neuron], pTrkA [Neuron], pFRS2_pTrkA [Neuron]
   rate = kf_25 * pFRS2 * pTrkA - kb_25 * pFRS2_pTrkA
25. R26: pTrkA_endo [Neuron] + FRS2 [Neuron] => FRS2_pTrkA_endo [Neuron]
   modifiers: FRS2 [Neuron], pTrkA_endo [Neuron], FRS2_pTrkA_endo [Neuron]
   rate = kf_26 * FRS2 * pTrkA_endo - kb_26 * FRS2_pTrkA_endo
26. R27: pTrkA_endo [Neuron] + pFRS2 [Neuron] => pFRS2_pTrkA_endo [Neuron]
   modifiers: pFRS2 [Neuron], pTrkA_endo [Neuron], pFRS2_pTrkA_endo [Neuron]
   rate = kf_27 * pFRS2 * pTrkA_endo - kb_27 * pFRS2_pTrkA_endo
27. R28: Shc_pTrkA [Neuron] => pShc_pTrkA [Neuron]
   modifier: Shc_pTrkA [Neuron]
   rate = kf_28 * Shc_pTrkA
28. R29: Shc_pTrkA_endo [Neuron] => pShc_pTrkA_endo [Neuron]
   modifier: Shc_pTrkA_endo [Neuron]
   rate = kf_29 * Shc_pTrkA_endo
29. R30: FRS2_pTrkA [Neuron] => pFRS2_pTrkA [Neuron]
   modifier: FRS2_pTrkA [Neuron]
   rate = kf_30 * FRS2_pTrkA
30. R31: FRS2_pTrkA_endo [Neuron] => pFRS2_pTrkA_endo [Neuron]
   modifier: FRS2_pTrkA_endo [Neuron]
   rate = kf_31 * FRS2_pTrkA_endo
31. R32: pTrkA [Neuron] => (nothing)
   modifier: pTrkA [Neuron]
   rate = kf_32 * pTrkA
32. R33: Shc_pTrkA [Neuron] => Shc [Neuron]
   modifier: Shc_pTrkA [Neuron]
   rate = kf_33 * Shc_pTrkA
33. R34: pShc_pTrkA [Neuron] => pShc [Neuron]
   modifier: pShc_pTrkA [Neuron]
   rate = kf_34 * pShc_pTrkA
34. R35: Grb2_SOS_pShc_pTrkA [Neuron] => Grb2_SOS_pShc [Neuron]
   modifier: Grb2_SOS_pShc_pTrkA [Neuron]
   rate = kf_35 * Grb2_SOS_pShc_pTrkA
35. R36: FRS2_pTrkA [Neuron] => FRS2 [Neuron]
   modifier: FRS2_pTrkA [Neuron]
   rate = kf_36 * FRS2_pTrkA
36. R37: pFRS2_pTrkA [Neuron] => pFRS2 [Neuron]
   modifier: pFRS2_pTrkA [Neuron]
   rate = kf_37 * pFRS2_pTrkA
37. R38: Crk_C3G_pFRS2_pTrkA [Neuron] => Crk_C3G [Neuron] + pFRS2 [Neuron]
   modifier: Crk_C3G_pFRS2_pTrkA [Neuron]
   rate = kf_38 * Crk_C3G_pFRS2_pTrkA
38. R39: Dok [Neuron] + pTrkA [Neuron] => pDok [Neuron] + pTrkA [Neuron]
   modifiers: pTrkA [Neuron], Dok [Neuron]
   rate = Vmax_39 * pTrkA * Dok / (Km_39 + Dok)
39. R40: Dok [Neuron] + Shc_pTrkA [Neuron] => pDok [Neuron] + Shc_pTrkA [Neuron]
   modifiers: Shc_pTrkA [Neuron], Dok [Neuron]
   rate = Vmax_40 * Shc_pTrkA * Dok / (Km_40 + Dok)
40. R41: Dok [Neuron] + pShc_pTrkA [Neuron] => pDok [Neuron] + pShc_pTrkA [Neuron]
   modifiers: pShc_pTrkA [Neuron], Dok [Neuron]
   rate = Vmax_41 * pShc_pTrkA * Dok / (Km_41 + Dok)
41. R42: Dok [Neuron] + Grb2_SOS_pShc_pTrkA [Neuron] => pDok [Neuron] + Grb2_SOS_pShc_pTrkA [Neuron]
   modifiers: Grb2_SOS_pShc_pTrkA [Neuron], Dok [Neuron]
   rate = Vmax_42 * Grb2_SOS_pShc_pTrkA * Dok / (Km_42 + Dok)
42. R43: Dok [Neuron] + FRS2_pTrkA [Neuron] => pDok [Neuron] + FRS2_pTrkA [Neuron]
   modifiers: FRS2_pTrkA [Neuron], Dok [Neuron]
   rate = Vmax_43 * FRS2_pTrkA * Dok / (Km_43 + Dok)
43. R44: Dok [Neuron] + pFRS2_pTrkA [Neuron] => pDok [Neuron] + pFRS2_pTrkA [Neuron]
   modifiers: pFRS2_pTrkA [Neuron], Dok [Neuron]
   rate = Vmax_44 * pFRS2_pTrkA * Dok / (Km_44 + Dok)
44. R45: Dok [Neuron] + Crk_C3G_pFRS2_pTrkA [Neuron] => pDok [Neuron] + Crk_C3G_pFRS2_pTrkA [Neuron]
   modifiers: Crk_C3G_pFRS2_pTrkA [Neuron], Dok [Neuron]
   rate = Vmax_45 * Crk_C3G_pFRS2_pTrkA * Dok / (Km_45 + Dok)
45. R46: Grb2 [Neuron] + SOS [Neuron] => Grb2_SOS [Neuron]
   modifiers: Grb2 [Neuron], SOS [Neuron], Grb2_SOS [Neuron]
   rate = kf_46 * Grb2 * SOS - kb_46 * Grb2_SOS
46. R47: Grb2 [Neuron] + pSOS [Neuron] => Grb2_pSOS [Neuron]
   modifiers: Grb2 [Neuron], pSOS [Neuron], Grb2_pSOS [Neuron]
   rate = kf_47 * Grb2 * pSOS - kb_47 * Grb2_pSOS
47. R48: Grb2_SOS [Neuron] + pShc [Neuron] => Grb2_SOS_pShc [Neuron]
   modifiers: Grb2_SOS [Neuron], pShc [Neuron], Grb2_SOS_pShc [Neuron]
   rate = kf_48 * Grb2_SOS * pShc - kb_48 * Grb2_SOS_pShc
48. R49: pShc_pTrkA [Neuron] + Grb2_SOS [Neuron] => Grb2_SOS_pShc_pTrkA [Neuron]
   modifiers: Grb2_SOS [Neuron], pShc_pTrkA [Neuron], Grb2_SOS_pShc_pTrkA [Neuron]
   rate = kf_49 * Grb2_SOS * pShc_pTrkA - kb_49 * Grb2_SOS_pShc_pTrkA
49. R50: pShc_pTrkA_endo [Neuron] + Grb2_SOS [Neuron] => Grb2_SOS_pShc_pTrkA_endo [Neuron]
   modifiers: Grb2_SOS [Neuron], pShc_pTrkA_endo [Neuron], Grb2_SOS_pShc_pTrkA_endo [Neuron]
   rate = kf_50 * Grb2_SOS * pShc_pTrkA_endo - kb_50 * Grb2_SOS_pShc_pTrkA_endo
50. R51: pShc [Neuron] => Shc [Neuron]
   modifier: pShc [Neuron]
   rate = kf_51 * pShc
51. R52: Grb2_SOS_pShc [Neuron] => Shc [Neuron] + Grb2_SOS [Neuron]
   modifier: Grb2_SOS_pShc [Neuron]
   rate = kf_52 * Grb2_SOS_pShc
52. R53: pSOS [Neuron] => SOS [Neuron]
   modifier: pSOS [Neuron]
   rate = kf_53 * pSOS
53. R54: Grb2_pSOS [Neuron] => Grb2_SOS [Neuron]
   modifier: Grb2_pSOS [Neuron]
   rate = kf_54 * Grb2_pSOS
54. R55: pDok [Neuron] + RasGAP [Neuron] => pDok_RasGAP [Neuron]
   modifiers: pDok [Neuron], RasGAP [Neuron], pDok_RasGAP [Neuron]
   rate = kf_55 * pDok * RasGAP - kb_55 * pDok_RasGAP
55. R56: pDok [Neuron] => Dok [Neuron]
   modifiers: pDok [Neuron], Dok [Neuron]
   rate = kf_56 * pDok - kb_56 * Dok
56. R57: Ras_GTP [Neuron] => Ras_GDP [Neuron]
   modifier: Ras_GTP [Neuron]
   rate = kf_57 * Ras_GTP
57. R58: Ras_GDP [Neuron] + Grb2_SOS_pShc_pTrkA [Neuron] => Ras_GTP [Neuron] + Grb2_SOS_pShc_pTrkA [Neuron]
   modifiers: Grb2_SOS_pShc_pTrkA [Neuron], Ras_GDP [Neuron]
   rate = Vmax_58 * Grb2_SOS_pShc_pTrkA * Ras_GDP / (Km_58 + Ras_GDP)
58. R59: SOS [Neuron] + dppERKcyt [Neuron] => pSOS [Neuron] + dppERKcyt [Neuron]
   modifiers: dppERKcyt [Neuron], SOS [Neuron]
   rate = Vmax_59 * dppERKcyt * SOS / (Km_59 + SOS)
59. R60: Grb2_SOS_pShc [Neuron] + dppERKcyt [Neuron] => Grb2_pSOS [Neuron] + pShc [Neuron] + dppERKcyt [Neuron]
   modifiers: dppERKcyt [Neuron], Grb2_SOS_pShc [Neuron]
   rate = Vmax_60 * dppERKcyt * Grb2_SOS_pShc / (Km_60 + Grb2_SOS_pShc)
60. R61: Grb2_SOS [Neuron] + dppERKcyt [Neuron] => Grb2_pSOS [Neuron] + dppERKcyt [Neuron]
   modifiers: dppERKcyt [Neuron], Grb2_SOS [Neuron]
   rate = Vmax_61 * dppERKcyt * Grb2_SOS / (Km_61 + Grb2_SOS)
61. R62: Ras_GTP [Neuron] + pDok_RasGAP [Neuron] => Ras_GDP [Neuron] + pDok_RasGAP [Neuron]
   modifiers: pDok_RasGAP [Neuron], Ras_GTP [Neuron]
   rate = Vmax_62 * pDok_RasGAP * Ras_GTP / (Km_62 + Ras_GTP)
62. R63: B_Raf_Ras_GTP [Neuron] + pDok_RasGAP [Neuron] => Ras_GDP [Neuron] + B_Raf [Neuron] + pDok_RasGAP [Neuron]
   modifiers: pDok_RasGAP [Neuron], B_Raf_Ras_GTP [Neuron]
   rate = Vmax_63 * pDok_RasGAP * B_Raf_Ras_GTP / (Km_63 + B_Raf_Ras_GTP)
63. R64: c_Raf_Ras_GTP [Neuron] + pDok_RasGAP [Neuron] => Ras_GDP [Neuron] + c_Raf [Neuron] + pDok_RasGAP [Neuron]
   modifiers: pDok_RasGAP [Neuron], c_Raf_Ras_GTP [Neuron]
   rate = Vmax_64 * pDok_RasGAP * c_Raf_Ras_GTP / (Km_64 + c_Raf_Ras_GTP)
64. R65: Crk [Neuron] + C3G [Neuron] => Crk_C3G [Neuron]
   modifiers: C3G [Neuron], Crk [Neuron], Crk_C3G [Neuron]
   rate = kf_65 * C3G * Crk - kb_65 * Crk_C3G
65. R66: pFRS2_pTrkA [Neuron] + Crk_C3G [Neuron] => Crk_C3G_pFRS2_pTrkA [Neuron]
   modifiers: Crk_C3G [Neuron], pFRS2_pTrkA [Neuron], Crk_C3G_pFRS2_pTrkA [Neuron]
   rate = kf_66 * Crk_C3G * pFRS2_pTrkA - kb_66 * Crk_C3G_pFRS2_pTrkA
66. R67: pFRS2_pTrkA_endo [Neuron] + Crk_C3G [Neuron] => Crk_C3G_pFRS2_pTrkA_endo [Neuron]
   modifiers: Crk_C3G [Neuron], pFRS2_pTrkA_endo [Neuron], Crk_C3G_pFRS2_pTrkA_endo [Neuron]
   rate = kf_67 * Crk_C3G * pFRS2_pTrkA_endo - kb_67 * Crk_C3G_pFRS2_pTrkA_endo
67. R68: pFRS2 [Neuron] => FRS2 [Neuron]
   modifier: pFRS2 [Neuron]
   rate = kf_68 * pFRS2
68. R69: Rap1_GTP [Neuron] => Rap1_GDP [Neuron]
   modifier: Rap1_GTP [Neuron]
   rate = kf_69 * Rap1_GTP
69. R70: Rap1_GDP [Neuron] + Crk_C3G_pFRS2_pTrkA_endo [Neuron] => Rap1_GTP [Neuron] + Crk_C3G_pFRS2_pTrkA_endo [Neuron]
   modifiers: Crk_C3G_pFRS2_pTrkA_endo [Neuron], Rap1_GDP [Neuron]
   rate = Vmax_70 * Crk_C3G_pFRS2_pTrkA_endo * Rap1_GDP / (Km_70 + Rap1_GDP)
70. R71: Rap1_GTP [Neuron] => Rap1_GDP [Neuron]
   modifier: Rap1_GTP [Neuron]
   rate = Vmax_71 * Rap1GAP * Rap1_GTP / (Km_71 + Rap1_GTP)
71. R72: B_Raf_Rap1_GTP [Neuron] => B_Raf [Neuron] + Rap1_GDP [Neuron]
   modifier: B_Raf_Rap1_GTP [Neuron]
   rate = Vmax_72 * Rap1GAP * B_Raf_Rap1_GTP / (Km_72 + B_Raf_Rap1_GTP)
72. R73: Ras_GTP [Neuron] + c_Raf [Neuron] => c_Raf_Ras_GTP [Neuron]
   modifiers: c_Raf [Neuron], Ras_GTP [Neuron], c_Raf_Ras_GTP [Neuron]
   rate = kf_73 * c_Raf * Ras_GTP - kb_73 * c_Raf_Ras_GTP
73. R74: Ras_GTP [Neuron] + B_Raf [Neuron] => B_Raf_Ras_GTP [Neuron]
   modifiers: B_Raf [Neuron], Ras_GTP [Neuron], B_Raf_Ras_GTP [Neuron]
   rate = kf_74 * B_Raf * Ras_GTP - kb_74 * B_Raf_Ras_GTP
74. R75: B_Raf [Neuron] + Rap1_GTP [Neuron] => B_Raf_Rap1_GTP [Neuron]
   modifiers: B_Raf [Neuron], Rap1_GTP [Neuron], B_Raf_Rap1_GTP [Neuron]
   rate = kf_75 * B_Raf * Rap1_GTP - kb_75 * B_Raf_Rap1_GTP
75. R76: ppMEKcyt_ERKcyt [Neuron] => ppMEKcyt [Neuron] + ppERKcyt [Neuron]
   modifier: ppMEKcyt_ERKcyt [Neuron]
   rate = kf_76 * ppMEKcyt_ERKcyt
76. R77: 2 ppERKcyt [Neuron] => dppERKcyt [Neuron]
   modifiers: ppERKcyt [Neuron], dppERKcyt [Neuron]
   rate = kf_77 * ppERKcyt * ppERKcyt - kb_77 * dppERKcyt
77. R78: MEKcyt [Neuron] + ERKcyt [Neuron] => MEKcyt_ERKcyt [Neuron]
   modifiers: MEKcyt [Neuron], ERKcyt [Neuron], MEKcyt_ERKcyt [Neuron]
   rate = kf_78 * MEKcyt * ERKcyt - kb_78 * MEKcyt_ERKcyt
78. R79: ERKcyt [Neuron] + pMEKcyt [Neuron] => pMEKcyt_ERKcyt [Neuron]
   modifiers: pMEKcyt [Neuron], ERKcyt [Neuron], pMEKcyt_ERKcyt [Neuron]
   rate = kf_79 * pMEKcyt * ERKcyt - kb_79 * pMEKcyt_ERKcyt
79. R80: ppMEKcyt [Neuron] + ERKcyt [Neuron] => ppMEKcyt_ERKcyt [Neuron]
   modifiers: ppMEKcyt [Neuron], ERKcyt [Neuron], ppMEKcyt_ERKcyt [Neuron]
   rate = kf_80 * ppMEKcyt * ERKcyt - kb_80 * ppMEKcyt_ERKcyt
80. R81: MEKcyt [Neuron] + c_Raf_Ras_GTP [Neuron] => pMEKcyt [Neuron] + c_Raf_Ras_GTP [Neuron]
   modifiers: c_Raf_Ras_GTP [Neuron], MEKcyt [Neuron]
   rate = Vmax_81 * c_Raf_Ras_GTP * MEKcyt / (Km_81 + MEKcyt)
81. R82: pMEKcyt [Neuron] + c_Raf_Ras_GTP [Neuron] => ppMEKcyt [Neuron] + c_Raf_Ras_GTP [Neuron]
   modifiers: c_Raf_Ras_GTP [Neuron], pMEKcyt [Neuron]
   rate = Vmax_82 * c_Raf_Ras_GTP * pMEKcyt / (Km_82 + pMEKcyt)
82. R83: MEKcyt_ERKcyt [Neuron] + c_Raf_Ras_GTP [Neuron] => pMEKcyt_ERKcyt [Neuron] + c_Raf_Ras_GTP [Neuron]
   modifiers: c_Raf_Ras_GTP [Neuron], MEKcyt_ERKcyt [Neuron]
   rate = Vmax_83 * c_Raf_Ras_GTP * MEKcyt_ERKcyt / (Km_83 + MEKcyt_ERKcyt)
83. R84: pMEKcyt_ERKcyt [Neuron] + c_Raf_Ras_GTP [Neuron] => ppMEKcyt_ERKcyt [Neuron] + c_Raf_Ras_GTP [Neuron]
   modifiers: c_Raf_Ras_GTP [Neuron], pMEKcyt_ERKcyt [Neuron]
   rate = Vmax_84 * c_Raf_Ras_GTP * pMEKcyt_ERKcyt / (Km_84 + pMEKcyt_ERKcyt)
84. R85: MEKcyt [Neuron] + B_Raf_Ras_GTP [Neuron] => pMEKcyt [Neuron] + B_Raf_Ras_GTP [Neuron]
   modifiers: B_Raf_Ras_GTP [Neuron], MEKcyt [Neuron]
   rate = Vmax_85 * B_Raf_Ras_GTP * MEKcyt / (Km_85 + MEKcyt)
85. R86: pMEKcyt [Neuron] + B_Raf_Ras_GTP [Neuron] => ppMEKcyt [Neuron] + B_Raf_Ras_GTP [Neuron]
   modifiers: B_Raf_Ras_GTP [Neuron], pMEKcyt [Neuron]
   rate = Vmax_86 * B_Raf_Ras_GTP * pMEKcyt / (Km_86 + pMEKcyt)
86. R87: MEKcyt_ERKcyt [Neuron] + B_Raf_Ras_GTP [Neuron] => pMEKcyt_ERKcyt [Neuron] + B_Raf_Ras_GTP [Neuron]
   modifiers: B_Raf_Ras_GTP [Neuron], MEKcyt_ERKcyt [Neuron]
   rate = Vmax_87 * B_Raf_Ras_GTP * MEKcyt_ERKcyt / (Km_87 + MEKcyt_ERKcyt)
87. R88: pMEKcyt_ERKcyt [Neuron] + B_Raf_Ras_GTP [Neuron] => ppMEKcyt_ERKcyt [Neuron] + B_Raf_Ras_GTP [Neuron]
   modifiers: B_Raf_Ras_GTP [Neuron], pMEKcyt_ERKcyt [Neuron]
   rate = Vmax_88 * B_Raf_Ras_GTP * pMEKcyt_ERKcyt / (Km_88 + pMEKcyt_ERKcyt)
88. R89: MEKcyt [Neuron] + B_Raf_Rap1_GTP [Neuron] => pMEKcyt [Neuron] + B_Raf_Rap1_GTP [Neuron]
   modifiers: B_Raf_Rap1_GTP [Neuron], MEKcyt [Neuron]
   rate = Vmax_89 * B_Raf_Rap1_GTP * MEKcyt / (Km_89 + MEKcyt)
89. R90: pMEKcyt [Neuron] + B_Raf_Rap1_GTP [Neuron] => ppMEKcyt [Neuron] + B_Raf_Rap1_GTP [Neuron]
   modifiers: B_Raf_Rap1_GTP [Neuron], pMEKcyt [Neuron]
   rate = Vmax_90 * B_Raf_Rap1_GTP * pMEKcyt / (Km_90 + pMEKcyt)

This is Benson2013 - Identification of key drug targets in nerve growth factor pathway (BioModels BIOMD0000000588).

Organism: Rattus
Publication: PMID 24427523
Annotated as: GO:0051387, GO:0038180

Benson2013 - Identification of key drug targets in nerve growth factor pathway
This model is described in the article:
Systems pharmacology of the nerve growth factor pathway: use of a systems biology model for the identification of key drug targets using sensitivity analysis and the integration of physiology and pharmacology.
Benson N, Matsuura T, Smirnov S, Demin O, Jones HM, Dua P, van der Graaf PH.
Interface Focus 2013 Apr; 3(2): 20120071
Abstract:
The nerve growth factor (NGF) pathway is of great interest as a potential source of drug targets, for example in the management of certain types of pain. However, selecting targets from this pathway either by intuition or by non-contextual measures is likely to be challenging. An alternative approach is to construct a mathematical model of the system and via sensitivity analysis rank order the targets in the known pathway, with respect to an endpoint such as the diphosphorylated extracellular signal-regulated kinase concentration in the nucleus. Using the published literature, a model was created and, via sensitivity analysis, it was concluded that, after NGF itself, tropomyosin receptor kinase A (TrkA) was one of the most sensitive druggable targets. This initial model was subsequently used to develop a further model incorporating physiological and pharmacological parameters. This allowed the exploration of the characteristics required for a successful hypothetical TrkA inhibitor. Using these systems models, we were able to identify candidates for the optimal drug targets in the known pathway. These conclusions were consistent with clinical and human genetic data. We also found that incorporating appropriate physiological context was essential to drawing accurate conclusions about important parameters such as the drug dose required to give pathway inhibition. Furthermore, the importance of the concentration of key reactants such as TrkA kinase means that appropriate contextual data are required before clear conclusions can be drawn. Such models could be of great utility in selecting optimal targets and in the clinical evaluation of novel drugs. (part 1 of 2)